Relations of Homo sapiens ZFYVE9 in Comparative Toxicogenomics Database, through Pathway Commons
This database curates links between chemicals and genes. Its gene-to-gene pairs are inferred by rule, often only because both genes are linked to the same chemical, so the cited papers may not show a direct effect.

ZFYVE9 has its state changed by AQP7 [PMID 11972053, 32406909]; AQP9 [PMID 11972053, 19341753, 32406909]; AS3MT [PMID 28537708, 32406909]; CTSL [PMID 23968587, 32406909]; GSTO1 [PMID 16930657, 32406909]; PNP [PMID 12928150, 19248796, 32406909]; SLCO1B1 [PMID 16479312, 32406909].
ZFYVE9 is affected by Aflatoxin B2 alpha [PMID 30157460]; CGP 52608 [PMID 28238834]; N(alpha)-methyl-L-tryptophan [PMID 31054353]; aflatoxin B1 [PMID 22100608]; all-trans-retinoic acid [PMID 23724009, 33167477]; aristolochic acid A [PMID 33212167]; arsenite(3-) [PMID 32406909]; benzo[a]pyrene [PMID 30157460]; bisphenol A [PMID 31601247]; butanal [PMID 26079696]; cisplatin [PMID 19561079]; doxorubicin [PMID 29803840]; fulvestrant [PMID 31601247]; nickel sulfate [PMID 22714537]; potassium chromate [PMID 22714537]; silicon dioxide [PMID 25351596]; sunitinib [PMID 31533062]; testosterone [PMID 33359661]; valproic acid [PMID 29154799].
ZFYVE9 is in a complex with G3BP1; RORA.